tyrosine-protein kinase Lyn
KEGG ortholog K05854
Symbol: LYN
EC: 2.7.10.2

## Pathways
Chemokine signaling pathway (map04062)
NF-kappa B signaling pathway (map04064)
IgSF CAM signaling (map04517)
Platelet activation (map04611)
B cell receptor signaling pathway (map04662)
Fc epsilon RI signaling pathway (map04664)
Fc gamma R-mediated phagocytosis (map04666)
Long-term depression (map04730)
Epithelial cell signaling in Helicobacter pylori infection (map05120)
Kaposi sarcoma-associated herpesvirus infection (map05167)
Epstein-Barr virus infection (map05169)
Viral carcinogenesis (map05203)
Lipid and atherosclerosis (map05417)

## Diseases
Systemic autoinflammatory disease with vasculitis (H02672)

## Functional classification
KEGG Orthology (KO) > Brite Hierarchies > Protein families: metabolism > Protein kinases
KEGG Orthology (KO) > Brite Hierarchies > Protein families: genetic information processing > Membrane trafficking
Enzymes > 2. Transferases > 2.7  Transferring phosphorus-containing groups > 2.7.10  Protein-tyrosine kinases > 2.7.10.2  non-specific protein-tyrosine kinase
Protein kinases > Non-receptor tyrosine kinases > SRC family
Membrane trafficking > Exocytosis > Calcium ion-dependent exocytosis > Kinases and associated proteins

## Genes in model organisms
Homo sapiens (human): LYN
Mus musculus (house mouse): Lyn, Gm11787
Rattus norvegicus (rat): Lyn
Danio rerio (zebrafish): lyn

## Cross-references
GO: 0004715 0004716

## References
Yamanashi Y et al. The yes-related cellular gene lyn encodes a possible tyrosine kinase similar to p56lck. Mol Cell Biol 7:237-43 (1987) PMID:3561390
Gaul BS et al. Substrate recognition by the Lyn protein-tyrosine kinase. NMR structure of the immunoreceptor tyrosine-based activation motif signaling region of the B cell antigen receptor. J Biol Chem 275:16174-82 (2000) doi:10.1074/jbc.M909044199
